1-dodecanoyl-sn-glycerol 3-phosphate (cpd15325) in ModelSEED biochemistry

formula C15H29O7P, charge -2, mass 353.0; SMILES CCCCCCCCCCCC(=O)OC[C@@H](O)COP(=O)([O-])[O-]; InChIKey STTKJLVEXMKLNA-CQSZACIVSA-L

Synonyms: (2R)-3-(dodecanoyloxy)-2-hydroxypropyl phosphate; 1-lauroyl-sn-glycerol 3-phosphate; LPA(12:0/0:0)

MetaCyc CPD0-2200; ChEBI 72682; BiGG 1ddecg3p

Formed in:
- Glycerol-3-phosphate + Dodecanoyl-ACP <=> ACP + 1-dodecanoyl-sn-glycerol 3-phosphate (rxn08546, EC 2.3.1.15)
- H2O + 1,2-didodecanoyl-sn-glycerol 3-phosphate <=> 2 H+ + ddca + 1-dodecanoyl-sn-glycerol 3-phosphate (rxn09144, EC 3.1.1.4)
- Glycerol-3-phosphate + Lauroyl-CoA <=> CoA + 1-dodecanoyl-sn-glycerol 3-phosphate (rxn50421)
- H2O + 1-dodecanoyl-sn-glycero-3-phosphocholine => H+ + Choline + 1-dodecanoyl-sn-glycerol 3-phosphate (rxn50920)
Consumed in:
- H+ + Dodecanoyl-ACP + 1-dodecanoyl-sn-glycerol 3-phosphate <=> ACP + 1,2-didodecanoyl-sn-glycerol 3-phosphate (rxn08083, EC 2.3.1.51)
- H2O + 1-dodecanoyl-sn-glycerol 3-phosphate => H+ + Glycerol-3-phosphate + ddca (rxn08796, EC 3.1.1.5)
- H2O + 1-dodecanoyl-sn-glycerol 3-phosphate => Phosphate + 1-Dodecanoyl-sn-glycerol (rxn48172)